Category: JmjC hydroxylases
Organism: Homo sapiens
Source: HGNC, mainclass

Members (3):
HIF1AN, JMJD4, TYW5